Pathway figure: Necrotizing enterocolitis in premature infants—A defect in the brakes? Evidence from clinical and animal studies
Paper: Necrotizing enterocolitis in premature infants—A defect in the brakes? Evidence from clinical and animal studies. Venkatesh Sampath, et al. Mucosal Immunol. ;16(2):208-220. PMC10243706, F1
Automatic matches of the figure's words to Homo sapiens gene names (unchecked): SIGIRR, TOLLIP, MYD88, IRAK1, TLR4, MIR146A, STAT3, TLR2, TLR5

Caption: Overview of mechanisms from mouse and human studies that reveal how “the brakes on TLRs” are established in the neonatal gut. (1) Human milk components such as lactoferrin and secretory IgA inhibit growth of pathogenic microbes that can activate TLR signaling. (2) Epidermal growth factor and glutamine in breastmilk enhance intestinal epithelial barrier by inducing mucin production and tight junction protein activity. (3) HMOs present in human milk promote growth of commensal microbes such as Bifidobacteria and Lactobacillus. (4) The intestinal epithelial barrier—which includes mucin, antimicrobial peptides, and tight junction proteins—acts as a physical barrier that separates pathogenic microbes from the developing gut. (5) SCFAs, produced in part from the fermentation of HMOs by commensal bacteria, induce mucosal mechanisms such as increased mucin production to help repress intestinal TLR sensitivity. (6) Commensals such as Bifidobacterium and Lactobacillus, whose growth was promoted in part by HMOs, induce negative regulators of TLR4 (SIGIRR, A20, TOLLIP) to suppress TLR4 activity in the gut. (7) Development of postnatal tolerance to LPS through reduced surface TLR4 expression and repression of IRAK1. (8) Postnatal induction of genes that inhibit intestinal TLR signaling (SIGIRR, A20, TOLLIP) helps prevent aberrant intestinal TLR activation to colonizing microbes. (9) Postnatal repression of IRAK1 through SIGIRR-STAT3-miR-146a pathway dampens TLR4 signaling and contributes to LPS tolerance. (10) Developmental increase in IκB sequesters NFκB in the cytoplasm preventing its transcriptional activation. (11) Compartmentalization of TLRs in the basolateral membrane of IECs decreases TLR activation from bacteria in the apical lumen. HMOs = human milk oligosaccharides; IEC = intestinal epithelial cell; Ig = immunoglobulin; LPS = lipopolysaccharide; NEC = necrotizing enterocolitis; SCFAs = Short-chain fatty acids; Th = T helper; TLR = toll-like receptor.
